EC 3.4.14.1: dipeptidyl-peptidase I (BRENDA) (part 3 of 3)
Reaction: Release of an N-terminal dipeptide, Xaa-Yaa-/-Zaa-, except when Xaa is Arg or Lys, or Yaa or Zaa is Pro

Protein in Mus musculus: Ctsc (P97821) [McGuire 1997, Durose 2019]; studied in [McGuire 1993, Dikov 1994, Tamura 2005, Mallen-St Clair 2004, Tye 2009, Kim 2008, Akk 2008, Sutherland 2014]
Natural substrates and products in Mus musculus: the enzyme plays a requisite role in the post-translational processing and activation of members of the family of granule serine proteases expressed in bone marrow-derived effector cells [McGuire 1993]; the enzyme is involved in the processing of murine mast cell prochymase and procathepsin G, but does not process mast cell pro-carboxypeptidase A or protryptase [Dikov 1994]; cathepsin C gene is a direct target for induction by interferon regulatory factor-8 [Tamura 2005]; DPPI activates granule-associated serine proteases, several of which play important roles in host responses to bacterial infection. DPPI is a key regulator of survival from septic peritonitis [Mallen-St Clair 2004]; DPPI and neutrophils play a critical role in Sendai virus-induced asthma phenotype as a result of a DPPI-dependent neutrophil recruitment and cytokine response [Akk 2008]
Substrates and products in Mus musculus: Gly-Phe-2-naphthylamide + H2O -> Gly-Phe + 2-naphthylamine [Dikov 1994]; Gly-L-Arg-7-amido-4-methylcoumarin + H2O -> Gly-L-Arg + 7-amino-4-methylcoumarin [Kim 2008]
Function in Mus musculus: physiological function (may activate kallikrein-4 during enamel formation) [Tye 2009]; physiological function (survival in DPPI-/- mice lacking dipeptidyl peptidase I is significantly better than in DPPI+/+ mice 8 d after infection in a Klebsiella pneumoniae lung infection model. DPPI-/- mice have significantly fewer bacteria in the lung than infected DPPI+/+ mice, but no difference in lung histopathology, lung injury, or cytokine levels. Levels of surfactant protein D, but not of surfactant protein A, are higher in DPPI-/- than in DPPI+/+ BAL fluid, and DPPI-/- BAL fluid aggregate bacteria more effectively than control BAL fluid. Sequencing of the amino terminus of surfactant protein D reveals two or eight additional amino acids in surfactant protein D isolated from DPPI-/- mice, suggesting processing by DPPI) [Sutherland 2014]
Expression in Mus musculus: up-regulated (highest expression at maturation) [Tye 2009]
Localisation in Mus musculus: lysosome [Kim 2008, Akk 2008]
Source tissue in Mus musculus: cell culture (CD8(+) T cells) [McGuire 1993]; cell culture (CD4(+) spleen cells) [McGuire 1993]; mast cell [Dikov 1994]; mast cell (bone marrow mast cell) [Mallen-St Clair 2004]; enamel organ [Tye 2009]; brain (expressed at relatively low levels in brain) [Kim 2008]; heart [Kim 2008]; kidney (highest expression in kidney) [Kim 2008]; neutrophil [Akk 2008]
Cloning in Mus musculus: expressed in DPPI-deficient mice [Kim 2008]
Application in Mus musculus: medicine (mast cell DPPI harms the septic host. DPPI is a novel potential therapeutic target for treatment of sepsis) [Mallen-St Clair 2004]; medicine (mouse experimental autoimmune encephalomyelitis (EAE) model. In myelin oligodendrocyte glycoprotein EAE, CatC positive cells infiltrate the central nervous system at an early stage prior to any clinical signs, in comparison to wild-typemice. Cystatin F expression is not observed at this stage, but appears later within shadow plaques. CatC expression is found in chronic demyelinated lesions but is not associated with cystatin F expression, and CatCKD EAE mouse shows delayed demyelination) [Durose 2019]
Names used in Mus musculus: DPPI [Mallen-St Clair 2004, Kim 2008, Akk 2008, Sutherland 2014]; DDPI [Tye 2009]; dipeptidyl peptidase I [Tye 2009, Akk 2008, Sutherland 2014]; cathepsin C [Akk 2008]; CATC [Durose 2019]; CTSC [Durose 2019]

Protein in Capra hircus: studied in [Pal 1993]
Substrates and products in Capra hircus: Gly-Arg-2-naphthylamide + H2O -> Gly-Arg + 2-naphthylamine [Pal 1993]; Gly-Arg-4-methoxy-2-naphthylamide + H2O -> Gly-Arg + 4-methoxy-2-naphthylamine [Pal 1993]; Leu-enkephalin + H2O -> Tyr-Gly + Gly-Phe-Leu (i.e. Tyr-Gly-Gly-Phe-Leu; product: no further degradation of the tripeptide) [Pal 1993]
Metals and ions in Capra hircus: Cl- (20 mM, required for maximal activity) [Pal 1993]
Activators (+) in Capra hircus: dithioerythritol (5 mM, activates) [Pal 1993]
Inhibitors (-) in Capra hircus: antipain [Pal 1993]; iodoacetamide [Pal 1993]; iodoacetate [Pal 1993]; L-trans-epoxy-succinyl-leucylamido(4-guanidino)-butane [Pal 1993]; leupeptin [Pal 1993]; NEM [Pal 1993]; PCMB [Pal 1993]
KM in Capra hircus: 0.1 mM for Gly-Arg-2-naphthylamide [Pal 1993]; 0.14 mM for Gly-Arg-4-methoxy-beta-naphthylamide [Pal 1993]
Specific activity in Capra hircus: 3.019 µmol/min/mg [Pal 1993]
Source tissue in Capra hircus: brain [Pal 1993]
Subunits in Capra hircus: x * 22000, SDS-PAGE in presence of 2-mercaptoethanol [Pal 1993]
Molecular weight in Capra hircus: 22000 Da (x * 22000, SDS-PAGE in presence of 2-mercaptoethanol) [Pal 1993]; 180000 Da (gel filtration) [Pal 1993]
pH optimum in Capra hircus: 6 (Gly-Arg-4-methoxy-beta-naphthylamide as substrate) [Pal 1993]
Temperature optimum in Capra hircus: 50 °C [Pal 1993]
pH stability in Capra hircus: 4.5-8 (stable) [Pal 1993]; 4.6 (stable up to 50°C) [Pal 1993]; 5.5 (stable up to 60°C) [Pal 1993]
Thermal stability in Capra hircus: 50 °C (at pH 4.6, stable up to) [Pal 1993]; 60 °C (at pH 5.5, stable up to) [Pal 1993]

Protein in Vigna radiata: studied in [Khaket 2016]
Substrates and products in Vigna radiata: glycine-L-alanine-4-methoxy-beta-naphthylamide + H2O -> glycine-L-alanine + 4-methoxy-beta-naphthylamine (56.7% of the activity with glycine-L-arginine-4-methoxy-beta-naphthylamide) [Khaket 2016]; glycine-L-arginine-4-methoxy-beta-naphthylamide + H2O -> glycine-L-arginine + 4-methoxy-beta-naphthylamine [Khaket 2016]; glycine-L-arginine-beta-naphthylamide + H2O -> glycine-L-arginine + beta-naphthylamine (90.1% of the activity with glycine-L-arginine-4-methoxy-beta-naphthylamide) [Khaket 2016]; glycine-L-phenylalanine-beta-naphthylamide + H2O -> glycine-L-phenylalanine + beta-naphthylamine (96.5% of the activity with glycine-L-arginine-4-methoxy-beta-naphthylamide) [Khaket 2016]; L-phenylalanine-L-arginine-4-methoxy-beta-naphthylamide + H2O -> L-phenylalanine-L-arginine + 4-methoxy-beta-naphthylamine (87.2% of the activity with glycine-L-arginine-4-methoxy-beta-naphthylamide) [Khaket 2016]
Metals and ions in Vigna radiata: Ca2+ (0.1 mM, 123% of initial activity) [Khaket 2016]; Fe2+ (0.2 mM, 127% of initial activity) [Khaket 2016]; K+ (0.1 mM, 141% of initial activity) [Khaket 2016]; Mg2+ (0.1 mM, 141% of initial activity) [Khaket 2016]; Mn2+ (0.1 mM, 125% of initial activity) [Khaket 2016]; NH4+ (0.2 mM, 132% of initial activity) [Khaket 2016]
Inhibitors (-) in Vigna radiata: 5,5'-dithiobis(2-nitrobenzoic acid) (1.5 mM, 81% residual activity) [Khaket 2016]; iodoacetate (1 mM, 59.2% residual activity) [Khaket 2016]; leupeptin (1 mM, 39.1% residual activity) [Khaket 2016]; N-ethylmaleimine (1 mM, 46.4% residual activity) [Khaket 2016]
KM in Vigna radiata: 0.03 mM for glycine-L-arginine-4-methoxy-beta-naphthylamide (pH 7.0, 40°C) [Khaket 2016]
Specific activity in Vigna radiata: 361 µmol/min/mg (pH 7.0, 40°C) [Khaket 2016]
Source tissue in Vigna radiata: seed [Khaket 2016]
Subunits in Vigna radiata: monomer (1 * 38000, SDS-PAGE, 1 * 38010, MALDI-TOF) [Khaket 2016]
Molecular weight in Vigna radiata: 38000 Da (PAGE) [Khaket 2016]
pH optimum in Vigna radiata: 7 [Khaket 2016]
pH range in Vigna radiata: 6 (more than 70% of maximum activity) [Khaket 2016]; 8 (more than 70% of maximum activity) [Khaket 2016]
Purification in Vigna radiata: from germinated seed [Khaket 2016]
Names used in Vigna radiata: DPP-I [Khaket 2016]

Protein in Penaeus japonicus: studied in [Qiu 2005, Qiu 2009]
Natural substrates and products in Penaeus japonicus: the enzyme is involved in the final stages of oocyte maturation in crustacean species [Qiu 2005]
Substrates and products in Penaeus japonicus: Gly-Phe-2-naphthylamide + H2O -> 2-naphthylamine + Gly-Phe (assay at 37°C, pH 5.5, reaction stopped by addition of glycine-NaOH) [Qiu 2009]
Specific activity in Penaeus japonicus: 0.0753 micromol/min/mg after incubation for 40 h at pH 5.5 [Qiu 2009]
Source tissue in Penaeus japonicus: oocyte [Qiu 2005]; ovarian follicle [Qiu 2005]; ovary [Qiu 2005]; oocyte (cortical rod) [Qiu 2009]
Molecular weight in Penaeus japonicus: 51000 Da (Western blot) [Qiu 2009]
pH optimum in Penaeus japonicus: 5.5 (assay at) [Qiu 2009]
Temperature optimum in Penaeus japonicus: 37 °C (assay at) [Qiu 2009]
Cloning in Penaeus japonicus: expression in the High Five insect cell line [Qiu 2009]
Purification in Penaeus japonicus: 11.1% yield after affinity chromatography on Ni-chelating resin [Qiu 2009]
Names used in Penaeus japonicus: cathepsin C [Qiu 2009]; CTSC [Qiu 2009]; dipeptidyl aminopeptidase I [Qiu 2009]

Protein in Penaeus monodon: B4XEV1 (giant tiger prawn) [Qiu 2008]
Activators (+) in Penaeus monodon: the temporal expression of cathepsinC mRNA in the hepatopancreas is up-regulated by lipopolysaccharide stimulation and reaches the maximum level at 4 h post-stimulation, and then drops back to the original level gradually [Qiu 2008]
Localisation in Penaeus monodon: lysosome [Qiu 2008]
Source tissue in Penaeus monodon: blood [Qiu 2008]; brain [Qiu 2008]; heart (highest expression level in heart) [Qiu 2008]; hepatopancreas [Qiu 2008]; muscle [Qiu 2008]; ovary (highest expression level in ovary) [Qiu 2008]
Molecular weight in Penaeus monodon: 50000 Da (calculated from amino acid sequence) [Qiu 2008]
pI in Penaeus monodon: 5.7 (calculated from amino acid sequence) [Qiu 2008]
Names used in Penaeus monodon: cathepsin C [Qiu 2008]; DPP I [Qiu 2008]

Protein in Epinephelus coioides: A0A088BPG5 [Wei 2019]
Function in Epinephelus coioides: physiological function (overexpression of cathepsin C in vitro significantly delays the cytopathic effect evoked by Singapore grouper iridovirus and inhibit the viral genes transcription. Overexpression significantly increases the expression of proinflammatory cytokines during Singapore grouper iridovirus infection) [Wei 2019]
Expression in Epinephelus coioides: up-regulated (the relative expression of EC-CC significantly increases at 24 h post-infection after challenge with Singapore grouper iridovirus) [Wei 2019]
Localisation in Epinephelus coioides: cytoplasm [Wei 2019]
Source tissue in Epinephelus coioides: head kidney (abundant expression in spleen and head kidney) [Wei 2019]; transcript is expressed in all the examined tissues [Wei 2019]; spleen (abundant expression in spleen and head kidney) [Wei 2019]
Post-translational modification in Epinephelus coioides: proteolytic modification (sequence contains a N-terminal signal peptide, the propeptide region and the mature peptide) [Wei 2019]

Protein in Dictyostelium discoideum: studied in [Chan 1985]
Natural substrates and products in Dictyostelium discoideum: the enzyme may be involved in mediating cell-cell intercommunication in Dictyostelium and in controlling cell movement during morphogenesis [Chan 1985]
Substrates and products in Dictyostelium discoideum: Gly-Arg-4-methylcoumarin 7-amide + H2O -> Gly-Arg + 7-amino-4-methylcoumarin [Chan 1985]
Specific activity in Dictyostelium discoideum: specific activity increases during development being highest during the culmination stage before decreasing during sorocarp formation [Chan 1985]
pH optimum in Dictyostelium discoideum: 7.3 [Chan 1985]

Protein in Sus scrofa: studied in [Zhao 2004]
Source tissue in Sus scrofa: muscle (Biceps femoris, enzyme activity during processing of Jinhua ham) [Zhao 2004]
Application in Sus scrofa: nutrition (muscle DPP I may be a key enzyme responsible for the generation of dipeptides in Jinhua ham processing) [Zhao 2004]
Names used in Sus scrofa: DPP I [Zhao 2004]

Protein in Meleagris gallopavo: studied in [Pedersen 1999]
Source tissue in Meleagris gallopavo: liver [Pedersen 1999]
Application in Meleagris gallopavo: synthesis (specific and efficient method for complete removal of polyhistidine purification tags from the N-termini of target proteins) [Pedersen 1999]

Protein in Cricetulus griseus: under native conditions the enzyme may be aggregated with beta-hexosaminidase, beta-galactosidase and alpha-fucosidase [Buckmaster 1988]
Localisation in Cricetulus griseus: lysosome (may by associated in a native matrix) [Buckmaster 1988]

Protein in Fundulus heteroclitus: studied in [Fabra 2004]
Source tissue in Fundulus heteroclitus: ovarian follicle (similar mRNA levels of cathepsin C are found throughout the oocyte growth or vitellogenesis period) [Fabra 2004]

References:
[Chan 1985] Chan, S.A.T.; Toursarkissian, K.; Sweeny, J.P.; Jones, T.H.D. Dipeptidyl-aminopeptidases and aminopeptidases in Dictyostelium discoideum (1985), Biochem. Biophys. Res. Commun., 127, 962-968.
[McGuire 1997] McGuire, M.J.; Lipsky, P.E.; Thiele, D.L. Cloning and characterization of the cDNA encoding mouse dipeptidyl peptidase I (cathepsin C) (1997), Biochim. Biophys. Acta, 1351, 267-273.
[Buckmaster 1988] Buckmaster, M.J.; Ferris, A.; Storrie, B. Effects of pH, detergent and salt on aggregation of Chinese-hamster-ovary-cell lysosomal enzymes (1988), Biochem. J., 249, 921-923.
[Pal 1993] Pal, S.; Raghav, N.; Kamboj, R.C.; Singh, H. Dipeptidyl peptidase I from goat brain: purification, characterization and its action on Leu-enkephalin (1993), Neurochem. Int., 22, 59-68.
[Pedersen 1999] Pedersen, J.; Lauritzen, C.; Madsen, M.T.; Dahl, S.W. Removal of N-terminal polyhistidine tags from recombinant proteins using engineered aminopeptidases (1999), Protein Expr. Purif., 15, 389-400.
[McGuire 1993] McGuire, M.J.; Lipsky, P.E.; Thiele, D.L. Generation of active myeloid and lymphoid granule serine proteases requires processing by the granule thiol protease dipeptidyl peptidase I (1993), J. Biol. Chem., 268, 2458-2567.
[Dikov 1994] Dikov, M.M.; Springman, E.B.; Yeola, S.; Serafin, W.E. Processing of procarboxypeptidase A and other zymogens in murine mast cells (1994), J. Biol. Chem., 269, 25897-25904.
[Tamura 2005] Tamura, T.; Thotakura, P.; Tanaka, T.S.; Ko, M.S.; Ozato, K. Identification of target genes and a unique cis element regulated by IRF-8 in developing macrophages (2005), Blood, 106, 1938-1947.
[Qiu 2005] Qiu, G.; Yamano, K.; Unuma, T. Cathepsin C transcripts are differentially expressed in the final stages of oocyte maturation in kuruma prawn Marsupenaeus japonicus (2005), Comp. Biochem. Physiol. B, 140B, 171-181.
[Mallen-St Clair 2004] Mallen-St Clair, J.; Pham, C.T.; Villalta, S.A.; Caughey, G.H.; Wolters, P.J. Mast cell dipeptidyl peptidase I mediates survival from sepsis (2004), J. Clin. Invest., 113, 628-634.
[Zhao 2004] Zhao, G.M.; Zhou, G.H.; Xu, X.L.; Peng, Z.Q.; Huan, Y.J.; Jing, Z.M.; Chen, M.W. Studies on time-related changes of dipeptidyl peptidase during processing of Jinhua ham using response surface methodology (2004), Meat Sci., 69, 165-174.
[Fabra 2004] Fabra, M.; Cerda, J. Ovarian cysteine proteinases in the teleost Fundulus heteroclitus: molecular cloning and gene expression during vitellogenesis and oocyte maturation (2004), Mol. Reprod. Dev., 67, 282-294.
[Tye 2009] Tye, C.E.; Pham, C.T.; Simmer, J.P.; Bartlett, J.D. DPPI may activate KLK4 during enamel formation (2009), J. Dent. Res., 88, 323-327.
[Kim 2008] Kim, K.H.; Pham, C.T.; Sleat, D.E.; Lobel, P. Dipeptidyl-peptidase I does not functionally compensate for the loss of tripeptidyl-peptidase I in the neurodegenerative disease late-infantile neuronal ceroid lipofuscinosis (2008), Biochem. J., 415, 225-232.
[Qiu 2008] Qiu, L.; Jiang, S.; Huang, J.; Wang, W.; Zhang, D.; Wu, Q.; Yang, K. Molecular cloning and mRNA expression of cathepsin C gene in black tiger shrimp (Penaeus monodon) (2008), Comp. Biochem. Physiol. A, 150, 320-325.
[Akk 2008] Akk, A.M.; Simmons, P.M.; Chan, H.W.; Agapov, E.; Holtzman, M.J.; Grayson, M.H.; Pham, C.T. Dipeptidyl peptidase I-dependent neutrophil recruitment modulates the inflammatory response to Sendai virus infection (2008), J. Immunol., 180, 3535-3542.
[Qiu 2009] Qiu, G.; Feng, H.; Yamano, K. Expression and purification of active recombinant cathepsin C (dipeptidyl aminopeptidase I) of kuruma prawn marsupenaeus japonicus in insect cells (2009), J. Biomed. Biotechnol., 2009, 746289.
[Sutherland 2014] Sutherland, R.E.; Barry, S.S.; Olsen, J.S.; Salantes, D.B.; Caughey, G.H.; Wolters, P.J. Dipeptidyl peptidase I controls survival from Klebsiella pneumoniae lung infection by processing surfactant protein D (2014), Biochem. Biophys. Res. Commun., 450, 818-823.
[Wei 2019] Wei, S.; Wang, S.; Yang, M.; Huang, Y.; Wei, J.; Huang, X.; Qin, Q. Characterization of cathepsin C from orange-spotted grouper, Epinephelus coioides involved in SGIV infection (2019), Fish Shellfish Immunol., 84, 423-433 .
[Durose 2019] Durose, W.W.; Shimizu, T.; Li, J.; Abe, M.; Sakimura, K.; Chetsawang, B.; Tanaka, K.F.; Suzumura, A.; Tohyama, K.; Ikenaka, K. Cathepsin C modulates myelin oligodendrocyte glycoprotein-induced experimental autoimmune encephalomyelitis (2019), J. Neurochem., 148, 413-425 .
[Khaket 2016] Khaket, T.; Dhanda, S.; Jodha, D.; Singh, J. Biochemical studies on dipeptidyl peptidase I (cathepsin C) from germinated Vigna radiata seeds (2016), Process Biochem., 51, 1015-1027 .